Pathway: lipid IV(A) biosynthesis
Organism: Escherichia coli (strain SE11)

Class: Glycolipid biosynthesis

Sub-pathway: lipid IV(A) from (3R)-3-hydroxytetradecanoyl-[acyl-carrier-protein] and UDP-N-acetyl-alpha-D-glucosamine
Step 1 of 6: Acyl-[acyl-carrier-protein]--UDP-N-acetylglucosamine O-acyltransferase, gene lpxA (ECSE_0180), UniProt B6HZF5, EC 2.3.1.129
  a (3R)-hydroxyacyl-[ACP] + UDP-N-acetyl-alpha-D-glucosamine = a UDP-3-O-[(3R)-3-hydroxyacyl]-N-acetyl-alpha-D-glucosamine + holo-[ACP] [RHEA:67812]
  Location: Cytoplasm
  Function: Involved in the biosynthesis of lipid A, a phosphorylated glycolipid that anchors the lipopolysaccharide to the outer membrane of the cell.
  Evidence for the pathway: by sequence model
Step 2 of 6: UDP-3-O-acyl-N-acetylglucosamine deacetylase, gene lpxC (ECSE_0098), UniProt B6HZ74, EC 3.5.1.108
  a UDP-3-O-[(3R)-3-hydroxyacyl]-N-acetyl-alpha-D-glucosamine + H2O = a UDP-3-O-[(3R)-3-hydroxyacyl]-alpha-D-glucosamine + acetate [RHEA:67816]
  Cofactors: Zn(2+)
  Function: Catalyzes the hydrolysis of UDP-3-O-myristoyl-N-acetylglucosamine to form UDP-3-O-myristoylglucosamine and acetate, the committed step in lipid A biosynthesis.
  Evidence for the pathway: by sequence model
Step 4 of 6: UDP-2,3-diacylglucosamine hydrolase, gene lpxH (ECSE_0549), UniProt B6I0G9, EC 3.6.1.54
  UDP-2-N,3-O-bis[(3R)-3-hydroxytetradecanoyl]-alpha-D-glucosamine + H2O = 2-N,3-O-bis[(3R)-3-hydroxytetradecanoyl]-alpha-D-glucosaminyl 1-phosphate + UMP + 2 H(+) [RHEA:25213]
  Cofactors: Mn(2+)
  Location: Cell inner membrane; Peripheral membrane protein; Cytoplasmic side
  Function: Hydrolyzes the pyrophosphate bond of UDP-2,3-diacylglucosamine to yield 2,3-diacylglucosamine 1-phosphate (lipid X) and UMP by catalyzing the attack of water at the alpha-P atom. Involved in the biosynthesis of lipid A, a phosphorylated glycolipid that anchors the lipopolysaccharide to the outer membrane of the cell.
  Evidence for the pathway: by sequence model
Step 5 of 6: Lipid-A-disaccharide synthase, gene lpxB (ECSE_0181), UniProt B6HZF6, EC 2.4.1.182
  2-N,3-O-bis[(3R)-3-hydroxytetradecanoyl]-alpha-D-glucosaminyl 1-phosphate + UDP-2-N,3-O-bis[(3R)-3-hydroxytetradecanoyl]-alpha-D-glucosamine = lipid A disaccharide (E. coli) + UDP + H(+) [RHEA:22668]
  a lipid X + a UDP-2-N,3-O-bis[(3R)-3-hydroxyacyl]-alpha-D-glucosamine = a lipid A disaccharide + UDP + H(+) [RHEA:67828]
  Evidence for the pathway: by sequence model
Step 6 of 6: Tetraacyldisaccharide 4'-kinase, gene lpxK (ECSE_0974), UniProt B6I8Y7, EC 2.7.1.130
  a lipid A disaccharide + ATP = a lipid IVA + ADP + H(+) [RHEA:67840]
  Function: Transfers the gamma-phosphate of ATP to the 4'-position of a tetraacyldisaccharide 1-phosphate intermediate (termed DS-1-P) to form tetraacyldisaccharide 1,4'-bis-phosphate (lipid IVA).
  Evidence for the pathway: by sequence model
